PDE10A (Homo sapiens): relations recorded in PhosphoSitePlus

PDE10A has its phosphorylation controlled by PRKACA [PMID 14604994, 20610737].